Caption: The parallel visual pathways in humans. Abbreviations in this and subsequent figures: d-d pathway, dorsodorsal pathway; v-d pathway, ventrodorsal pathway; LGN: lateral geniculate nucleus; V1, 2, 3, 4, and 6, primary, secondary, tertiary, quaternary, and senary visual cortices; V3a, V3 accessory; V5/MT: quinary visual cortex/middle temporal area; MST: medial superior temporal area; IPL, inferior parietal lobule, SPL: superior parietal lobule; IT: inferior temporal cortex.
Paper: Understanding the Pathophysiology of Alzheimer's Disease and Mild Cognitive Impairment: A Mini Review on fMRI and ERP Studies. Takao Yamasaki, et al. Neurol Res Int. 2012;2012:719056. PMC3135099, F1
Pathway figure: The parallel visual pathways in humans
